EC 2.3.1.297: very-long-chain ceramide synthase (BRENDA) (part 2 of 2)
Cloning in Homo sapiens: gene CERS2, isozyme expression analysis [Erez-Roman 2010]; gene CERS2, recombinant FLAG-tagged isozyme overexpression in HeLa cells, quantitative real-time PCR enzyme expression analysis. CerS2, CerS5, and CerS6 form heterocomplexes in transformed HeLa cells [Mesicek 2010]; gene CERS2, recombinant overexpression in HEK cells [Lahiri 2009]; gene CERS2, recombinant expression of C-terminally HA-tagged CerS2 and of chimeric HA-tagged CerS5:CerS2 heterodimer in HEK-293 cells, recombinant expression of FLAG-tagged CerS2 in HEK-293 cells. Isozymes CerS5 and CerS6 modulate CerS2 activity upon coexpression [Laviad 2012]; gene CERS2, recombinant expression in HEK-293T cells, quantitative real-time quantitative PCR enzyme expression analysis [Mizutani 2008]; gene CERS4, recombinant expression in HEK-293T cells, quantitative real-time quantitative PCR enzyme expression analysis [Mizutani 2008]; gene CERS2, recombinant expression in HEK-293 cells [Couttas 2015]
Purification in Homo sapiens: subcellular fractionation of HeLa cells recombinantly expressing the CerS isozyme [Mesicek 2010]
Renaturation in Homo sapiens: recombinant HA-tagged chimeric mutant CerS5:TM:CerS2 is reconstituted in 1,2-dioleoyl-sn-glycero-3-phosphocholine liposomes [Laviad 2012]
Application in Homo sapiens: diagnostics (important role for the CerS genes in breast cancer etiology or diagnosis, overview) [Erez-Roman 2010]
Names used in Homo sapiens: ceramide synthase 2 [Erez-Roman 2010, Mesicek 2010, Lahiri 2009, Berdyshev 2009, Laviad 2012, Mizutani 2008, Couttas 2015, Lim 2016]; CerS2 [Erez-Roman 2010, Mesicek 2010, Lahiri 2009, Laviad 2012, Mizutani 2008, Couttas 2015, Lim 2016, Garic 2019]; ceramide synthase 4 [Mizutani 2008]; CerS4 [Mizutani 2008]; Lass2 [Mizutani 2008]; Lass4 [Mizutani 2008]; longevity assurance homologue 2 [Mizutani 2008]; longevity assurance homologue 4 [Mizutani 2008]; CerS3 [Mikami 2016]

Protein in Arabidopsis thaliana: LOH3 (Q6NQI8), LOH1 (Q9LDF2) [Luttgeharm 2016]; ecotype Col-0 [Markham 2011]; studied in [Xie 2015]
Natural substrates and products in Arabidopsis thaliana: hexacosanoyl-CoA + phytosphingosine -> CoA + N-hexacosanoylphytosphingosine [Luttgeharm 2016]; lignoceroyl-CoA + phytosphingosine -> N-lignoceroylphytosphinganine + CoA [Luttgeharm 2016]; a very-long-chain fatty acyl-CoA + a sphingoid base -> a very-long-chain ceramide + CoA [Xie 2015]
Substrates and products in Arabidopsis thaliana: acyl-CoA + sphinganine -> N-acylsphinganine + CoA (very low activity with sphinganine) [Luttgeharm 2016]; lignoceroyl-CoA + phytosphingosine -> N-lignoceroylphytosphinganine + CoA (high activity) [Luttgeharm 2016]; specificity of three different isoforms of ceramide synthase, denoted LOH1, 2 and 3, for a range of long-chain base (LCB) and acyl-CoA substrates. The contribution of each of these isoforms to the synthesis of ceramide is investigated by in vitro ceramide synthase assays, overview. The plant LCB phytosphingosine is efficiently used by the LOH1 and 3 isoforms, with LOH1 having the lowest Km for the LCB substrate of the three isoforms. In contrast, sphinganine is used efficiently only by the LOH2 isoform. Acyl-CoA specificity is also distinguished between the three isoforms with LOH2 being almost completely specific for palmitoyl-CoA, while the LOH1 isoform shows greatest activity with lignoceroyl- and hexacosanoyl-CoA. Unsaturated acyl-CoAs are not used efficiently by any isoform while unsaturated LCB substrates are preferred by LOH2 and 3. LOH3 has at least twice as much activity with t18:1 substrates as LOH1. Both LOH1 and LOH3 demonstrate a strong preference for very long chain acyl-CoAs (>C18) although LOH1 has the greatest activity toward 24 and 26 carbon acyl-CoAs, while LOH3 shows little preference for acyl-CoAs between 20 and 26 carbons in length [Luttgeharm 2016]; erucyl-CoA + a sphingoid base -> erucyl ceramide + CoA [Markham 2011, Xie 2015]; hexacosenoyl-CoA + a sphingoid base -> hexacosenoyl ceramide + CoA [Markham 2011, Xie 2015]; nervonyl-CoA + a sphingoid base -> nervonyl ceramide + CoA [Markham 2011, Xie 2015]; cerotoyl-CoA + a sphingoid base -> cerotoyl ceramide + CoA [Xie 2015]; lignoceryl-CoA + a sphingoid base -> lignoceryl ceramide + CoA [Xie 2015]
Metals and ions in Arabidopsis thaliana: LOH1 is inhibited by most or all divalent cations tested [Luttgeharm 2016]; LOH3 is inhibited by most or all divalent cations tested [Luttgeharm 2016]
Inhibitors (-) in Arabidopsis thaliana: fumonisin B1 (mixed mode of inhibition with respect to the laong-chain base; mixed mode of inhibition with respect to the long-chain base) [Luttgeharm 2016]; LOH1 is inhibited by most or all divalent cations tested; LOH3 is inhibited by most or all divalent cations tested [Luttgeharm 2016]
Ki in Arabidopsis thaliana: 0.000003 mM for fumonisin B1 (pH 7.5, 30°C, LOH1) [Luttgeharm 2016]; 0.000784 mM for fumonisin B1 (pH 7.5, 30°C, LOH3) [Luttgeharm 2016]
KM in Arabidopsis thaliana: Michaelis-Menten kinetics [Luttgeharm 2016]; 0.0069 mM for phytosphingosine (pH 7.5, 30°C, LOH1) [Luttgeharm 2016]; 0.023 mM for phytosphingosine (pH 7.5, 30°C, LOH3) [Luttgeharm 2016]
Function in Arabidopsis thaliana: physiological function (distinct roles and modes of regulation for each of the ceramide synthases in Arabidopsis thaliana sphingolipid metabolism. Ceramides are organizing components of sphingolipids in the eukaryotic cell. Three ceramide synthase isoforms are found in Arabidopsis thaliana each with specific substrate preferences and sensitivity to inhibitors and activators, overview. Isozymes LOH1 and LOH3 are responsible for the synthesis of ceramides with trihydroxy long-chain bases and very long chain fatty acids (VLCFA)) [Luttgeharm 2016]; malfunction (enzyme inhibition leads to altered root development and auxin transport) [Markham 2011]; physiological function (the enzyme is essential for plant growth and development) [Markham 2011]; malfunction (disruption of the enzyme enhances plant sensitivity to dark submergence, but displays more resistance to submergence under light than wild type) [Xie 2015]
Localisation in Arabidopsis thaliana: microsome [Luttgeharm 2016]
Source tissue in Arabidopsis thaliana: seedling [Markham 2011]
Variants in Arabidopsis thaliana: complementation of the growth defect of DELTAlag1/DELTAlac1 yeast deletion mutant by recombinant GST-/FLAG-tagged LOH1. Upon isolation of a microsomal membrane fraction from yeast expressing the construct, LOH1 shows significant activity by an in vitro ceramide synthase assay [Luttgeharm 2016]; complementation of the growth defect of DELTAlag1/DELTAlac1 yeast deletion mutant by recombinant GST-/FLAG-tagged LOH3. Upon isolation of a microsomal membrane fraction from yeast expressing the construct, LOH3 shows significant activity by an in vitro ceramide synthase assay [Luttgeharm 2016]
pH optimum in Arabidopsis thaliana: 7.5 (assay at) [Luttgeharm 2016]
Temperature optimum in Arabidopsis thaliana: 30 °C (assay at) [Luttgeharm 2016]
Cloning in Arabidopsis thaliana: gene LAG1, recombinant expression of codon-optimized LAG1 as N-terminally FLAG-tagged enzyme in Saccharomyces cerevisiae membranes [Luttgeharm 2016]; gene LAG3, recombinant expression of codon-optimized LAG3 as N-terminally FLAG-tagged enzyme in Saccharomyces cerevisiae membranes [Luttgeharm 2016]
Names used in Arabidopsis thaliana: ceramide synthase [Luttgeharm 2016]; LAG1 longevity assurance homolog 1 [Luttgeharm 2016]; LAG1 longevity assurance homolog 3 [Luttgeharm 2016]; LAG11 [Luttgeharm 2016]; LAG13 [Luttgeharm 2016]; LOH1 [Luttgeharm 2016, Markham 2011, Xie 2015]; LOH3 [Luttgeharm 2016, Markham 2011, Xie 2015]

Protein in Saccharomyces cerevisiae: LAC1 (P28496) (LAC1 (P28496): AND P38703 AND Q03579 encoding subunits Lac1p, Lag1p, and Lip1p; RH382 P28496 AND P38703 AND Q03579 encoding subunits Lac1p, Lag1p, and Lip1p) [Kageyama-Yahara 2006]; LAC1 (P28496), LAG1 (P38703), LIP1 (Q03579) (encoding subunits Lac1p, Lag1p, and Lip1p) [Vallee 2005]
Natural substrates and products in Saccharomyces cerevisiae: D-erythro-sphinganine + arachidoyl-CoA -> N-arachidoyl-D-sphinganine + CoA [Vallee 2005]; D-erythro-sphinganine + cerotoyl-CoA -> N-cerotoyl-D-sphinganine + CoA [Vallee 2005]
Inhibitors (-) in Saccharomyces cerevisiae: australifungin [Vallee 2005]; fumonisin B1 [Vallee 2005]
Specific activity in Saccharomyces cerevisiae: 20.68 µmol/min/mg (purified native enzyme, pH 6.8, 24°C) [Vallee 2005]
Function in Saccharomyces cerevisiae: the conserved Lag motif, potentially containing the active site, is most likely embedded in the membrane. Histidine and aspartic acid residues in the Lag motif are essential for the function of Lag1p in vivo [Kageyama-Yahara 2006]; physiological function proteins Lag1p, Lac1p, and Lip1p are required for ceramide synthase activity in Saccharomyces cerevisiae Saccharomyces cerevisiae [Kageyama-Yahara 2006]; physiological function (Lag1p, Lac1p and Lip1p comprise the ceramide synthase. Lag1p and Lac1p are subunits of the acyl-CoA-dependent ceramide synthase. The other essential component of the ceramide synthase, Lip1p, which forms a heteromeric complex with Lac1p and Lag1p. Lip1p is required for ceramide synthesis in vivo and in vitro) [Vallee 2005]
Localisation in Saccharomyces cerevisiae: endoplasmic reticulum membrane transmembrane topology of topology of the Lag1p and Lac1p subunits in yeast using insertion of glycosylation sites and factor Xa-cleavage sites in the loops between the predicted transmembrane segments, method, overview. The N- and C-termini of the proteins are in the cytoplasm and eight putative membrane-spanning domains are identified in Lag1p and Lac1p. The conserved Lag motif, potentially containing the active site, is most likely embedded in the membrane [Kageyama-Yahara 2006]; endoplasmic reticulum membrane (Lac1p and Lag1p are integral membrane proteins with six to eight predicted transmembrane domains. Co-subunit Lip1 is also an integral membrane protein, with one transmembrane domain. Its short N-terminal part is cytoplasmic and not required for ceramide synthesis. Analysis of membrane topology of the heterotrimer for ceramide synthase catalytic activity, overview) [Vallee 2005]; microsome [Vallee 2005]
Variants in Saccharomyces cerevisiae: topology study of Lag1p and Lac1p using insertion of glycosylation sites and fXa (factor Xa)-cleavage sites in the loops between the predicted transmembrane segments, hydropathy profiles of Lag1p and Lac1p and positions of fusion insertions, method, overview [Kageyama-Yahara 2006]
Subunits in Saccharomyces cerevisiae: heterotrimer (subunits Lac1p, Lag1p, and Lip1p) [Vallee 2005]; Lag1p, Lac1p and Lip1p comprise the ceramide synthase. Lag1p/Lac1p interacting protein, 28 kDa, Lip1p is an essential component of the ceramide synthase, which forms a heteromeric complex with Lac1p and Lag1p. Lip1p is required for ceramide synthesis in vivo and in vitro. It is possible that Lip1p is modified by O-linked glycosylation. Its short, highly charged N-terminus is cytoplasmic and dispensible for ceramide synthase activity [Vallee 2005]
pH optimum in Saccharomyces cerevisiae: 6.8 (assay at) [Vallee 2005]
Temperature optimum in Saccharomyces cerevisiae: 37 assay at [Kageyama-Yahara 2006]; 24 °C (assay at) [Vallee 2005]
Cloning in Saccharomyces cerevisiae: genes LAG1, LAC1 and LIP1, encodes the three subunits of the hetereotrimeric enzyme, sequence comparisons, recombinant expression of wild-type and point/insertion mutant FLAG- and/or c-Myc-tagged subunits in Saccharomyces cerevisiae strains, overview Saccharomyces cerevisiae [Kageyama-Yahara 2006]; genes LAC1, LAG1, and LIP1. LIP1 DNA and amino acid sequence determination and analysis, sequence comparisons, recombinant expression of all three subunits as N-terminally FLAG- or HA-tagged proteins in Saccharomyces cerevisiae strains [Vallee 2005]
Purification in Saccharomyces cerevisiae: native enzyme 3420fold subunits from isolated digitonin-treated membranes by solubilization with 1% Triton X-100 and affinity chromatography [Vallee 2005]
Names used in Saccharomyces cerevisiae: ceramide synthase [Kageyama-Yahara 2006]; Lac1p/Lag1p [Kageyama-Yahara 2006, Vallee 2005]; acyl-CoA ceramide synthase [Vallee 2005]; ceramide synthase complex [Vallee 2005]
pH Optimum in Saccharomyces cerevisiae: 6.8 assay at [Kageyama-Yahara 2006]

Protein in Cavia porcellus: studied in [Sribney 1966]
Substrates and products in Cavia porcellus: DL-erythro-sphingosine + nervonoyl-CoA -> N-nervonoylsphingosine + CoA (both the threo and erythro isomers are active as acceptors, the latter is preferred) [Sribney 1966]; DL-threo-sphingosine + nervonoyl-CoA -> N-nervonoylsphingosine + CoA (both the threo and erythro isomers are active as acceptors, the latter is preferred) [Sribney 1966]
Metals and ions in Cavia porcellus: Mg2+ (no absolute requirement for metal ions, magnesium ions stimulate the reaction) [Sribney 1966]
Inhibitors (-) in Cavia porcellus: Ca2+ [Sribney 1966]; Mn2+ [Sribney 1966]
Localisation in Cavia porcellus: microsome [Sribney 1966]
Source tissue in Cavia porcellus: brain [Sribney 1966]
pH optimum in Cavia porcellus: 7.5 [Sribney 1966]
pH range in Cavia porcellus: 6.5-8.2 (about 50% of maximal activity within this range) [Sribney 1966]
Names used in Cavia porcellus: acyl-CoA : sphingosine N-acyltramferase [Sribney 1966]

Protein in Gallus gallus: studied in [Sribney 1966]
Substrates and products in Gallus gallus: DL-erythro-sphingosine + nervonoyl-CoA -> N-nervonoylsphingosine + CoA (both the threo and erythro isomers are active as acceptors, the latter is preferred) [Sribney 1966]; DL-threo-sphingosine + nervonoyl-CoA -> N-nervonoylsphingosine + CoA (both the threo and erythro isomers are active as acceptors, the latter is preferred) [Sribney 1966]
Metals and ions in Gallus gallus: Mg2+ (no absolute requirement for metal ions, magnesium ions stimulate the reaction) [Sribney 1966]
Inhibitors (-) in Gallus gallus: Ca2+ [Sribney 1966]; Mn2+ [Sribney 1966]
Localisation in Gallus gallus: microsome [Sribney 1966]
Source tissue in Gallus gallus: liver [Sribney 1966]
pH optimum in Gallus gallus: 7.5 [Sribney 1966]
pH range in Gallus gallus: 6.5-8.2 (about 50% of maximal activity within this range) [Sribney 1966]
Names used in Gallus gallus: acyl-CoA : sphingosine N-acyltramferase [Sribney 1966]

Protein in Mus musculus C57BL/6: Cers2 (Q924Z4) (gene cers2) [Kremser 2013]; Cers2 (Q924Z4) [Laviad 2008]
Natural substrates and products in Mus musculus C57BL/6: ceramide synthase 2 catalyzes the synthesis of dihydroceramides from dihydrosphingosine and very long fatty acyl (C22-C24)-CoAs [Kremser 2013]; D-erythro-sphinganine + arachidoyl-CoA -> N-arachidoyl-D-sphinganine + CoA [Laviad 2008]; D-erythro-sphinganine + behenoyl-CoA -> N-behenoyl-D-sphinganine + CoA [Laviad 2008]; D-erythro-sphinganine + cerotoyl-CoA -> N-cerotoyl-D-sphinganine + CoA [Laviad 2008]
Substrates and products in Mus musculus C57BL/6: nervonoyl-CoA + NBD-sphinganine -> CoA + N-nervonoyl-NBD-sphinganine (C24:1-CoA substrate and NBD-labeled sphinganine substrate, i.e. omega(7-nitro-2-1,3-benzoxadiazole-4-yl)(2S,3R)-2-aminooctadecane-1,3-diol) [Kremser 2013]; CerS2 has a remarkable acyl-CoA specificity, it uses a wider range of acyl-CoAs, synthesizing ceramides containing C20:0, C22:0, C24:1, C24:0, C26:1, and C26:0 fatty acids, but does not synthesize ceramides containing C16:0 fatty acids and synthesizes only low, and statistically insignificant levels of C18:0-ceramide, overview [Laviad 2008]

Protein in Saccharomyces cerevisiae RH4838: LAC1 (P28496), LAG1 (P38703), LIP1 (Q03579) (encoding subunits Lac1p, Lag1p, and Lip1p) [Vallee 2005]
Natural substrates and products in Saccharomyces cerevisiae RH4838: D-erythro-sphinganine + arachidoyl-CoA -> N-arachidoyl-D-sphinganine + CoA [Vallee 2005]; D-erythro-sphinganine + cerotoyl-CoA -> N-cerotoyl-D-sphinganine + CoA [Vallee 2005]

Protein in Mus musculus NMRI: studied in [Merrill 1993]
Natural substrates and products in Mus musculus NMRI: D-erythro-sphinganine + lignoceroyl-CoA -> N-lignoceroyl-D-sphinganine + CoA [Merrill 1993]

References:
[Kremser 2013] Kremser, C.; Klemm, A.L.; van Uelft, M.; Imgrund, S.; Ginkel, C.; Hartmann, D.; Willecke, K. Cell-type-specific expression pattern of ceramide synthase 2 protein in mouse tissues (2013), Histochem. Cell Biol., 140, 533-547.
[Erez-Roman 2010] Erez-Roman, R.; Pienik, R.; Futerman, A.H. Increased ceramide synthase 2 and 6 mRNA levels in breast cancer tissues and correlation with sphingosine kinase expression (2010), Biochem. Biophys. Res. Commun., 391, 219-223 .
[Kageyama-Yahara 2006] Kageyama-Yahara, N.; Riezman, H. Transmembrane topology of ceramide synthase in yeast (2006), Biochem. J., 398, 585-593 .
[Luttgeharm 2016] Luttgeharm, K.D.; Cahoon, E.B.; Markham, J.E. Substrate specificity, kinetic properties and inhibition by fumonisin B1 of ceramide synthase isoforms from Arabidopsis (2016), Biochem. J., 473, 593-603 .
[Sribney 1966] Sribney, M. Enzymatic synthesis of ceramide (1966), Biochim. Biophys. Acta, 125, 542-547 .
[Mesicek 2010] Mesicek, J.; Lee, H.; Feldman, T.; Jiang, X.; Skobeleva, A.; Berdyshev, E.V.; Haimovitz-Friedman, A.; Fuks, Z.; Kolesnick, R. Ceramide synthases 2, 5, and 6 confer distinct roles in radiation-induced apoptosis in HeLa cells (2010), Cell. Signal., 22, 1300-1307 .
[Vallee 2005] Vallee, B.; Riezman, H. Lip1p a novel subunit of acyl-CoA ceramide synthase (2005), EMBO J., 24, 730-741 .
[Merrill 1993] Merrill, A.H.; van Echten, G.; Wang, E.; Sandhoff, K. Fumonisin B1 inhibits sphingosine (sphinganine) N-acyltransferase and de novo sphingolipid biosynthesis in cultured neurons in situ (1993), J. Biol. Chem., 268, 27299-27306 .
[Laviad 2008] Laviad, E.L.; Albee, L.; Pankova-Kholmyansky, I.; Epstein, S.; Park, H.; Merrill, A.H.; Futerman, A.H. Characterization of ceramide synthase 2 tissue distribution, substrate specificity, and inhibition by sphingosine 1-phosphate (2008), J. Biol. Chem., 283, 5677-5684 .
[Lahiri 2009] Lahiri, S.; Park, H.; Laviad, E.L.; Lu, X.; Bittman, R.; Futerman, A.H. Ceramide synthesis is modulated by the sphingosine analog FTY720 via a mixture of uncompetitive and noncompetitive inhibition in an Acyl-CoA chain length-dependent manner (2009), J. Biol. Chem., 284, 16090-16098 .
[Berdyshev 2009] Berdyshev, E.V.; Gorshkova, I.; Skobeleva, A.; Bittman, R.; Lu, X.; Dudek, S.M.; Mirzapoiazova, T.; Garcia, J.G.; Natarajan, V. FTY720 inhibits ceramide synthases and up-regulates dihydrosphingosine 1-phosphate formation in human lung endothelial cells (2009), J. Biol. Chem., 284, 5467-5477 .
[Laviad 2012] Laviad, E.L.; Kelly, S.; Merrill, A.H.; Futerman, A.H. Modulation of ceramide synthase activity via dimerization (2012), J. Biol. Chem., 287, 21025-21033 .
[Mizutani 2008] Mizutani, Y.; Kihara, A.; Chiba, H.; Tojo, H.; Igarashi, Y. 2-Hydroxy-ceramide synthesis by ceramide synthase family enzymatic basis for the preference of FA chain length (2008), J. Lipid Res., 49, 2356-2364 .
[Couttas 2015] Couttas, T.A.; Lim, X.Y.; Don, A.S. A three-step assay for ceramide synthase activity using a fluorescent substrate and HPLC (2015), Lipids, 50, 101-109 .
[Lim 2016] Lim, X.Y.; Pickford, R.; Don, A.S. Assaying ceramide synthase activity in vitro and in living cells using liquid chromatography-mass spectrometry (2016), Methods Mol. Biol., 1376, 11-22 .
[Mikami 2016] Mikami, D.; Sakai, S.; Sasaki, S.; Igarashi, Y. Effects of Asterias amurensis-derived sphingoid bases on the de novo ceramide synthesis in cultured normal human epidermal keratinocytes (2016), J. Oleo Sci., 65, 671-680 .
[Markham 2011] Markham, J.E.; Molino, D.; Gissot, L.; Bellec, Y.; Hematy, K.; Marion, J.; Belcram, K.; Palauqui, J.C.; Satiat-Jeunemaitre, B.; Faure, J.D. Sphingolipids containing very-long-chain fatty acids define a secretory pathway for specific polar plasma membrane protein targeting in Arabidopsis (2011), Plant Cell, 23, 2362-2378 .
[Xie 2015] Xie, L.; Chen, Q.; Chen, M.; Yu, L.; Huang, L.; Chen, L.; Wang, F.; Xia, F.; Zhu, T.; Wu, J.; Yin, J.; Liao, B.; Shi, J.; Zhang, J.; Aharoni, A.; Yao, N.; Shu, W.; Xiao, S. Unsaturation of very-long-chain ceramides protects plant from hypoxia-induced damages by modulating ethylene signaling in Arabidopsis (2015), PLoS Genet., 11, e1005143 .
[Garic 2019] Garic, D.; De Sanctis, J.; Shah, J.; Dumut, D.; Radzioch, D. Biochemistry of very-long-chain and long-chain ceramides in cystic fibrosis and other diseases The importance of side chain (2019), Prog. Lipid Res., 74, 130-144 .